Flagella M-ring outer membrane protein precursor (fliF, PA1101)

Organism: Pseudomonas aeruginosa PAO1
Location: Outer Membrane
General function: movement of cell or subcellular component, flagellum assembly, bacterial-type flagellum-dependent cell motility
Specific function: motor activity